# cadC regulon

Organism: Escherichia coli K-12 MG1655
Source: CoryneRegNet 7

Activated targets (3):
- cadC (b4133), DNA-binding transcriptional activator CadC: experimental (RegulonDB)
Operon starting at b4132
  - cadA (b4131), lysine decarboxylase 1: experimental (RegulonDB)
  - cadB (b4132), lysine:cadaverine antiporter: experimental (RegulonDB)

Regulator gene: b4133, DNA-binding transcriptional activator CadC
